Organism: Homo sapiens

Regulation collected from pathway and interaction resources:
PRTN3 (Myeloblastin) activates [this gene product] [DIP, HPRD, InnateDB, IntAct, Wang; PMID 16488976]
Signalling regulators without a cited paper, each activates [this gene product]: LBP, LITAF, LRBA, PGLYRP1, TNF, TXLNG [Wang]
CREB1 (Cyclic AMP-responsive element-binding protein 1) induces transcription of [this gene product] [CytReg, ExTRI, NTNU.Curated; PMID 20889550, 22413812]
JUN (Transcription factor Jun) induces transcription of [this gene product] [CytReg, ExTRI; PMID 18239058, 22413812]
ATF2 (Cyclic AMP-dependent transcription factor ATF-2) induces transcription of [this gene product] [CytReg; PMID 20889550]
DNMT1 (DNA (cytosine-5)-methyltransferase 1) represses transcription of [this gene product] [GEREDB, SIGNOR, TRRUST, DoRothEA confidence D; PMID 20889550]
DNMT3B (DNA (cytosine-5)-methyltransferase 3B) represses transcription of [this gene product] [GEREDB, SIGNOR; PMID 20889550]
FOXP3 (Forkhead box protein P3) regulates transcription of [this gene product] [HTRIdb; PMID 20554955]
NFKB1 (Nuclear factor NF-kappa-B p105 subunit) induces transcription of [this gene product] [CytReg; PMID 20889550]
NFKB2 (Nuclear factor NF-kappa-B p100 subunit) induces transcription of [this gene product] [CytReg; PMID 20889550]
RELA (Transcription factor p65) induces transcription of [this gene product] [CytReg; PMID 20889550]
RELB (Transcription factor RelB) induces transcription of [this gene product] [CytReg; PMID 20889550]
hsa-miR-205-3p targets the mRNA of [this gene product] [ncRDeathDB; PMID 20737563]
hsa-miR-205-5p targets the mRNA of [this gene product] [miRTarBase, ncRDeathDB; PMID 20737563]
hsa-miR-29b targets the mRNA of [this gene product] [miRTarBase; PMID 23729669]

Intercellular roles and location: ecm, extracellular, intracellular, ligand, secreted

Target: IL32
Identifier: P24001
Protein name: Interleukin-32